MNXR179468: RXN-5464

Reaction: GDP (MNXM1103285) + CPD-5163 (MNXM507040) = GDP-alpha-D-mannose (MNXM1104188) + alpha-D-Man-(1->3)-[alpha-D-Man-(1->6)]-alpha-D-Man-(1->4)-beta-D-GlcNAc-(1->4)-alpha-D-GlcNAc-diphosphodolichol (MNXM11175)
Not balanced or not checked.
Compounds:
- GDP (MNXM1103285; chebi:58189), C10H12N5O11P2, charge -3, SMILES NC1=NC2=C(N=CN2[C@@H]2O[C@H](COP(=O)([O-])OP(=O)([O-])[O-])[C@@H](O)[C@H]2O)C(=O)N1
- CPD-5163 (MNXM507040; seedM:cpd28771)
- GDP-alpha-D-mannose (MNXM1104188; chebi:57527), C16H23N5O16P2, charge -2, SMILES NC1=NC2=C(N=CN2[C@@H]2O[C@H](COP(=O)([O-])OP(=O)([O-])O[C@H]3O[C@H](CO)[C@@H](O)[C@H](O)[C@@H]3O)[C@@H](O)[C@H]2O)C(=O)N1
- alpha-D-Man-(1->3)-[alpha-D-Man-(1->6)]-alpha-D-Man-(1->4)-beta-D-GlcNAc-(1->4)-alpha-D-GlcNAc-diphosphodolichol (MNXM11175; metacycM:CPD-5162), C114H188N2O32P2, charge -2, SMILES CC(=O)N[C@H]1[C@H](O[C@H]2[C@H](O)[C@@H](NC(C)=O)[C@@H](OP(=O)([O-])OP(=O)([O-])OCCC(C)CC/C=C(/C)CC/C=C(/C)CC/C=C(/C)CC/C=C(/C)CC/C=C(/C)CC/C=C(/C)CC/C=C(/C)CC/C=C(/C)CC/C=C(/C)CC/C=C(/C)CC/C=C(/C)CC/C=C(/C)CC/C=C(\C)CC/C=C(\C)CCC=C(C)C)O[C@@H]2CO)O[C@H](CO)[C@@H](O[C@@H]2O[C@H](CO[C@H]3O[C@H](CO)[C@@H](O)[C@H](O)[C@@H]3O)[C@@H](O)[C@H](O[C@H]3O[C@H](CO)[C@@H](O)[C@H](O)[C@@H]3O)[C@@H]2O)[C@@H]1O

The same reaction in each source database:
- ModelSEED rxn30856 (RXN-5464; reac_818): GDP-mannose + CPD-5162 = GDP + CPD-5163
